The role of androgens/AR in acne formation/progression
The Role of Androgen and Androgen Receptor in the Skin-Related Disorders. Jiann-Jyh Lai, et al. Arch Dermatol Res. ;304(7):499-510. PMC3763909, F2

The role of androgens/AR in acne formation/progression. Acne formation in human results from excessive sebum formation and is usually accompanied by excessive inflammation and infections in the hair follicle. Macrophages and neutrophils are recruited to the inflamed follicles and secrete cytokines and other mediators to promote the inflammation and infection clearance. However the inflammatory response also damages the normal tissues in the follicles. AR can promote the inflammatory response mediated by macrophages and neutrophils, and androgens/AR can also directly promote sebum production that plugs the follicle pore. The IGF-1/FOXO1 pathway can enhance AR activity and subsequently promote sebum production. Current treatments for acne include antibiotics for infection clearance and therefore reducing the subsequent inflammation. Some antibiotics (eg. tetracycline) possess both antimicrobial and anti-inflammatory effects. Retinoid (and its derivatives, eg. isotretinoin) suppresses sebum production and promotes extrusion of the plugged material in the follicles. Antiandrogens reduce androgen levels, and AR degradation enhancers (ADEs) directly target AR to regulate the AR-mediated activities during acne formation/progression, such as reducing sebum production and suppressing the function of macrophages and neutrophils to dampen the inflammatory response.

Candidate Homo sapiens genes, from OCR of the figure and alias matching: FOXO1, IGF1, AR
